# flagellar capping protein FliD hook-associated protein (fliD, PA1094)

Organism: Pseudomonas aeruginosa PAO1
Location: Outer Membrane Vesicle
General function: cell adhesion, bacterial-type flagellum organization, movement of cell or subcellular component

## Gene Ontology
Component: bacterial-type flagellum filament cap; bacterial-type flagellum; bacterial-type flagellum hook
Process: cell adhesion; bacterial-type flagellum organization; movement of cell or subcellular component